MNXR153235: Cobalt precorrin 5b methyltransferase

Reaction: S-adenosyl-L-homocysteine + precorrin-6A = S-adenosyl-L-methionine + Cobalt-precorrin-5b
Not balanced or not checked.
EC numbers: 2.1.1.195 (cobalt-precorrin-5B (C(1))-methyltransferase)

The same reaction in each source database:
- BiGG CODSCL5BMT (Cobalt precorrin 5b methyltransferase): S-Adenosyl-L-homocysteine + H+ + Cobalt-precorrin 6 = S-Adenosyl-L-methionine + Cobalt-precorrin-5b
